Reaction: Periplasmic lipopolysaccharide group O:63 with a long O antigen polysaccharide (MNXM1092187) [side 1] = Periplasmic lipopolysaccharide group O:63 with a long O antigen polysaccharide (MNXM1092187) [side 2]
Mass and charge balanced. Transport between compartments.
Compounds:
- Periplasmic lipopolysaccharide group O:63 with a long O antigen polysaccharide (MNXM1092187; biggM:LPS63__L)

The same reaction in each source database:
- BiGG: Periplasmic lipopolysaccharide group O:63 with a long O antigen polysaccharide [model boundary] = Periplasmic lipopolysaccharide group O:63 with a long O antigen polysaccharide [extracellular]
- BiGG: Periplasmic lipopolysaccharide group O:63 with a long O antigen polysaccharide [extracellular] = Periplasmic lipopolysaccharide group O:63 with a long O antigen polysaccharide [periplasm]

Names: Lipopolysaccharide with a long O-antigenconsisting of 15 repeat unitsgroup O:63 export; Lipopolysaccharide with long O-antigen consisting of 25 repeat units group O:63 lpt translocase via ATP binding cassette

Source identifiers: BiGG EX_LPS63__L_e, BiGG LPS63TL
MetaNetX MNXR156567
